Organism: Cronobacter sakazakii (strain ATCC BAA-894) (Enterobacter sakazakii)

Sub-pathway: glycine from L-threonine
Step 1 of 2: L-threonine 3-dehydrogenase, gene tdh (ESA_04111), UniProt A7MID0, EC 1.1.1.103
  L-threonine + NAD(+) = (2S)-2-amino-3-oxobutanoate + NADH + H(+) [RHEA:13161]
  Cofactors: Zn(2+)
  Location: Cytoplasm
  Evidence for the pathway: by sequence model

Pathway: L-threonine degradation via oxydo-reductase pathway (amino-acid degradation) in Cronobacter sakazakii (strain ATCC BAA-894) (Enterobacter sakazakii).
